P2rx4: innate immunity interactions
Curated in InnateDB. Organism: Mus musculus.

- Complex of 291 interactors (physical association; G3bp1 rna, Mug1 rna, Sepsecs rna, Kif24 rna, Rtn3 rna, Tmem210 rna, Bpifb5 rna, Bcas1 rna, Mamld1 rna, 4933411K16Rik rna, Mfge8 rna, Tead3 rna, Cope rna, P4htm rna, Dnttip1 rna, Rab11fip2 rna, Dnajc10 rna, Src rna, Fbxo28 rna, Fstl4 rna, Mrpl15 rna, Zc3h10 rna, Mob3b rna, Mt4 rna, Bdkrb1 rna, Hmox1 rna, 6030452D12Rik rna, Ubr3 rna, Ikbke rna, Ctnna1 rna, Dcaf7 rna, Kndc1 rna, Camk1g rna, Dcaf5 rna, Hira rna, Ranbp2 rna, Kpnb1 rna, Mink1 rna, BC025446 rna, 1700019G17Rik rna, Ddx17 rna, Taar9 rna, Pgf rna, Mapk8ip2 rna, Rps2 rna, Slc25a4 rna, Chid1 rna, Slc25a1 rna, Pycrl rna, Tmprss3 rna, Gm6460 rna, Draxin rna, Tnxb rna, Fus rna, Rangap1 rna, Stk17b rna, Gtpbp6 rna, Fgfr4 rna, Miox rna, 2310061C15Rik rna, Tnrc6c rna, Nlrc5 rna, Epn1 rna, Dlst rna, Neu1 rna, Asb13 rna, Rere rna, Luc7l2 rna, Srsf1 rna, Ccnc rna, Ebf4 rna, Chd4 rna, Mknk2 rna, Hadh rna, Scarf2 rna, 2310036O22Rik rna, Acsf2 rna, Cxcr4 rna, Ddi2 rna, Mtch2 rna, Zfp692 rna, Ifngr2 rna, March6 rna, Rundc3a rna, Snhg3 rna, Kpna2 rna, Sox15 rna, BC005537 rna, Hdac10 rna, Pcsk7 rna, Npm3 rna, Pfkl rna, Gabarap rna, Serpina10 rna, Ddx51 rna, Sdk2 rna, Csnk1g2 rna, Pi4ka rna, Rnf115 rna, Sumo3 rna, Gnpat rna, Masp2 rna, Tbrg4 rna, Vamp2 rna, Sdf2l1 rna, Alg9 rna, Cth rna, Parvg rna, Tssk5 rna, Sh3rf1 rna, Zranb2 rna, Sec24c rna, Recql5 rna, Psmd6 rna, Parl rna, Rsl24d1 rna, Rnf5 rna, Mdn1 rna, Rab4b rna, Rexo1 rna, Thumpd3 rna, Atp13a2 rna, Pou2af1 rna, Timm23 rna, Chd3 rna, Tmbim6 rna, Ifrd2 rna, Srsf5 rna, Gnas rna, Smg5 rna, Hnrnpab rna, Mal rna, Pex19 rna, Srpr rna, Rnf4 rna, Olfr1163 rna, Traf2 rna, Bap1 rna, Aspa rna, Shisa5 rna, Acaca rna, Ddx50 rna, Olfr684 rna, Rbx1 rna, Coq6 rna, Dtnb rna, Eif4g1 rna, Morc2a rna, Opn5 rna, Anapc2 rna, Lrrc33 rna, Rabggtb rna, Pdia6 rna, Tcf3 rna, Glt8d1 rna, Wdr61 rna, Inhbb rna, Adnp2 rna, Ilf3 rna, Ubp1 rna, Ranbp3 rna, R3hdm1 rna, Mcm7 rna, Xrn2 rna, Hiat1 rna, Mcm4 rna, Pa2g4 rna, P2rx4 rna, Dand5 rna, Slc29a1 rna, Elovl1 rna, Ccna2 rna, Rbm38 rna, Dtymk rna, Appbp2 rna, ORF61 rna, Mef2d rna, Mkrn1 rna, Tkt rna, Ddx49 rna, Dgkz rna, Amy1 rna, Nat10 rna, Ankzf1 rna, Cabin1 rna, Ptp4a2 rna, Lactb2 rna, Pml rna, Imp3 rna, Polr2d rna, Bst2 rna, Emd rna, 2010204K13Rik rna, D4Wsu53e rna, Lrrc71 rna, Rcl1 rna, Arhgap23 rna, Ahcy rna, Bhlhe40 rna, Cyb5r1 rna, Bag3 rna, Ivns1abp rna, Lphn1 rna, Ak2 rna, Spcs3 rna, Tug1 rna, Nedd8 rna, B4galt1 rna, Pitpnm2 rna, 2410001C21Rik rna, Actc1 rna, Rasal1 rna, Rnf123 rna, TDPOZ1 rna, 1300001I01Rik rna, Xrcc6bp1 rna, Rer1 rna, Cyb5b rna, Pcnp rna, Stmn1 rna, Nup62 rna, Gna11 rna, Ncapd2 rna, Dpp7 rna, Vipas39 rna, Arfgap1 rna, Cd72 rna, Mll2 rna, Klhdc2 rna, Mll3 rna, Rmnd1 rna, 2810008D09Rik rna, Wdr77 rna, Slc35c2 rna, Tlk2 rna, Pdcd6 rna, Irf3 rna, Rgl2 rna, Rrnad1 rna, Clk1 rna, BC005624 rna, Zcchc17 rna, Fermt3 rna, Dync1li1 rna, Ing4 rna, Ace rna, Mettl22 rna, Tef rna, Dnaja3 rna, Pafah1b3 rna, Pdcd11 rna, Atp2a1 rna, Sall1 rna, Ctsa rna, Atg4d rna, Rbm6 rna, Slc25a12 rna, Psmb7 rna, Dctn2 rna, Ino80 rna, Chtop rna, Fbxl3 rna, Bmi1 rna, Csnk1d rna, Arl1 rna, Clcn4-2 rna, Tuba3a rna, Oxct1 rna, Trim25 rna, Tbc1d23 rna, Pnp rna, Mbtd1 rna, Trim11 rna, Akt3 rna, Kif1c rna, Prpsap1 rna, Smap2 rna, Larp1 rna, Olfr456 rna, Supt4h1 rna, Spata2 rna, Uhrf1bp1l rna, Sae1 rna). rna immunoprecipitation, B cell, spleen, PMID 23553835